Plant cellulose biosynthesis: steps and enzymes across species

Class: Glycan metabolism. Curated in 3 organisms.

Members:
- Cellulose synthase A catalytic subunit 4 [UDP-forming] (EC 2.4.1.12), 3 proteins: [(1->4)-beta-D-glucosyl](n) + UDP-alpha-D-glucose = [(1->4)-beta-D-glucosyl](n+1) + UDP + H(+)
- Cellulose synthase A catalytic subunit 7 [UDP-forming] (EC 2.4.1.12), 2 proteins: [(1->4)-beta-D-glucosyl](n) + UDP-alpha-D-glucose = [(1->4)-beta-D-glucosyl](n+1) + UDP + H(+)
- Probable cellulose synthase A catalytic subunit 1 [UDP-forming] (EC 2.4.1.12), 2 proteins: [(1->4)-beta-D-glucosyl](n) + UDP-alpha-D-glucose = [(1->4)-beta-D-glucosyl](n+1) + UDP + H(+)
- Probable cellulose synthase A catalytic subunit 2 [UDP-forming] (EC 2.4.1.12), 2 proteins: [(1->4)-beta-D-glucosyl](n) + UDP-alpha-D-glucose = [(1->4)-beta-D-glucosyl](n+1) + UDP + H(+)
- Probable cellulose synthase A catalytic subunit 5 [UDP-forming] (EC 2.4.1.12), 2 proteins: [(1->4)-beta-D-glucosyl](n) + UDP-alpha-D-glucose = [(1->4)-beta-D-glucosyl](n+1) + UDP + H(+)
- Cellulose synthase A catalytic subunit 9 [UDP-forming] (EC 2.4.1.12), 2 proteins: [(1->4)-beta-D-glucosyl](n) + UDP-alpha-D-glucose = [(1->4)-beta-D-glucosyl](n+1) + UDP + H(+)
- Cellulose synthase A catalytic subunit 1 [UDP-forming] (EC 2.4.1.12), 1 protein: [(1->4)-beta-D-glucosyl](n) + UDP-alpha-D-glucose = [(1->4)-beta-D-glucosyl](n+1) + UDP + H(+)
- Probable cellulose synthase A catalytic subunit 10 [UDP-forming] (EC 2.4.1.12), 1 protein: [(1->4)-beta-D-glucosyl](n) + UDP-alpha-D-glucose = [(1->4)-beta-D-glucosyl](n+1) + UDP + H(+)
- Cellulose synthase A catalytic subunit 2 [UDP-forming] (EC 2.4.1.12), 1 protein: [(1->4)-beta-D-glucosyl](n) + UDP-alpha-D-glucose = [(1->4)-beta-D-glucosyl](n+1) + UDP + H(+)
- Cellulose synthase A catalytic subunit 3 [UDP-forming] (EC 2.4.1.12), 1 protein: [(1->4)-beta-D-glucosyl](n) + UDP-alpha-D-glucose = [(1->4)-beta-D-glucosyl](n+1) + UDP + H(+)
- Cellulose synthase A catalytic subunit 5 [UDP-forming] (EC 2.4.1.12), 1 protein: [(1->4)-beta-D-glucosyl](n) + UDP-alpha-D-glucose = [(1->4)-beta-D-glucosyl](n+1) + UDP + H(+)
- Cellulose synthase A catalytic subunit 6 [UDP-forming] (EC 2.4.1.12), 1 protein: [(1->4)-beta-D-glucosyl](n) + UDP-alpha-D-glucose = [(1->4)-beta-D-glucosyl](n+1) + UDP + H(+)
- Cellulose synthase A catalytic subunit 8 [UDP-forming] (EC 2.4.1.12), 1 protein: [(1->4)-beta-D-glucosyl](n) + UDP-alpha-D-glucose = [(1->4)-beta-D-glucosyl](n+1) + UDP + H(+)
- Probable cellulose synthase A catalytic subunit 9 [UDP-forming] (EC 2.4.1.12), 1 protein: [(1->4)-beta-D-glucosyl](n) + UDP-alpha-D-glucose = [(1->4)-beta-D-glucosyl](n+1) + UDP + H(+)
- Putative cellulose synthase A catalytic subunit 11 [UDP-forming] (EC 2.4.1.12), 1 protein: [(1->4)-beta-D-glucosyl](n) + UDP-alpha-D-glucose = [(1->4)-beta-D-glucosyl](n+1) + UDP + H(+)
- Probable cellulose synthase A catalytic subunit 3 [UDP-forming] (EC 2.4.1.12), 1 protein: [(1->4)-beta-D-glucosyl](n) + UDP-alpha-D-glucose = [(1->4)-beta-D-glucosyl](n+1) + UDP + H(+)
- Probable cellulose synthase A catalytic subunit 6 [UDP-forming] (EC 2.4.1.12), 1 protein: [(1->4)-beta-D-glucosyl](n) + UDP-alpha-D-glucose = [(1->4)-beta-D-glucosyl](n+1) + UDP + H(+)
- Probable cellulose synthase A catalytic subunit 8 [UDP-forming] (EC 2.4.1.12), 1 protein: [(1->4)-beta-D-glucosyl](n) + UDP-alpha-D-glucose = [(1->4)-beta-D-glucosyl](n+1) + UDP + H(+)
